Reaction: L-Threonine <-> NH3 + 2-Oxobutyrate (SABIO-RK)

Arabidopsis thaliana: threonine ammonia-lyase (EC 4.3.1.19), OMR1 (Q9ZSS6). Source: Evidence for two distinct effector-binding sites in threonine deaminase by site-directed mutagenesis, kinetic, and binding experiments (PMID 11106492).
  L-Threonine => NH3 + 2-Oxobutyrate; cofactor Pyridoxal phosphate; rate law Michaelis-Menten; recombinant; pH 8, 25 °C; Km(L-Threonine) 0.00764 ± 0.0004 M, Vmax 0.006667 mol s^-1 g^-1, concentration(L-Threonine) 0 to 0.1 M
  L-Threonine => 2-Oxobutyrate + NH3; cofactor Pyridoxal phosphate
  L-Threonine => NH3 + 2-Oxobutyrate; cofactor Pyridoxal phosphate
  L-Threonine => NH3 + 2-Oxobutyrate; inhibited by Isoleucine; cofactor Pyridoxal phosphate; rate law Hill cooperative inhibition; recombinant; pH 8, 25 °C; Hill constant(Isoleucine) 6.418e-05 ± 9.8e-07 M, concentration(Isoleucine) 0 to 0.0002 M, Hill coefficient(Isoleucine) 2.19 ± 0.06, concentration(L-Threonine) 0.04 M
  L-Threonine => 2-Oxobutyrate + NH3; inhibited by Isoleucine; cofactor Pyridoxal phosphate
  L-Threonine => NH3 + 2-Oxobutyrate; inhibited by Isoleucine; cofactor Pyridoxal phosphate
  L-Threonine => 2-Oxobutyrate + NH3; activated by Valine; inhibited by Isoleucine; cofactor Pyridoxal phosphate; rate law Hyperbolic activation; recombinant; pH 8, 25 °C; concentration(Valine) 0 to 0.003 M, concentration(L-Threonine) 0.02 M, Activation constant(Valine) 0.00079 ± 8e-05 M, concentration(Isoleucine) 7e-05 M
  L-Threonine => 2-Oxobutyrate + NH3; activated by Valine; inhibited by Isoleucine; cofactor Pyridoxal phosphate
  L-Threonine => 2-Oxobutyrate + NH3; inhibited by Isoleucine; cofactor Pyridoxal phosphate; rate law Hill Cooperativity with inhibition; recombinant; pH 8, 25 °C; Hill coefficient(L-Threonine) 2.19 ± 0.1, concentration(L-Threonine) 0 to 0.1 M, concentration(Isoleucine) 7e-05 M, Vmax 0.006667 mol s^-1 g^-1, Hill constant(L-Threonine) 0.03779 ± 0.00124 M
  L-Threonine => 2-Oxobutyrate + NH3; inhibited by Isoleucine; cofactor Pyridoxal phosphate; rate law Michaelis-Menten; recombinant; pH 8, 25 °C; Km(Isoleucine) 2.81e-06 ± 4.51e-06 M, Vmax 0.006667 mol s^-1 g^-1, concentration(Isoleucine) 0 to 0.0001 M, concentration(L-Threonine) 0.04 M
  L-Threonine => NH3 + 2-Oxobutyrate; activated by K+; cofactor Pyridoxal phosphate; rate law Hyperbolic activation; recombinant; pH 8, 25 °C; Activation constant(K+) 0.0031 M
Bacillus subtilis: threonine ammonia-lyase (EC 4.3.1.19), ilvA (P37946). Source: Threonine deaminase from Bacillus subtilis. II. The steady state kinetic properties (PMID 4985618).
  L-Threonine => 2-Oxobutyrate + NH3; rate law Michaelis-Menten; pH 8.2, 37 °C; concentration(unknown compound) 0.0004 mg/ml, concentration(L-Threonine) 0.0025 to 0.04 M, Km(L-Threonine) 0.0036 ± 0.00045 M, Vmax 0.878 ± 0.035
  L-Threonine => 2-Oxobutyrate + NH3; inhibited by Isoleucine; rate law Sigmoidal inhibition; pH 8.2, 37 °C; Vmax 0.974 ± 0.132, unknown 35.9 ± 2.3, Km(L-Threonine) 0.01167 ± 0.00334 M, unknown 4.3 ± 2.83, concentration(unknown compound) 0.0004 mg/ml, concentration(Isoleucine) 0.0125 M, concentration(L-Threonine) 0.0025 to 0.04 M
  L-Threonine => NH3 + 2-Oxobutyrate; inhibited by Isoleucine; rate law Sigmoidal inhibition; pH 8.2, 37 °C; unknown 3 ± 3, concentration(L-Threonine) 0.0025 to 0.04 M, unknown 182 ± 36, Km(L-Threonine) 0.01082 ± 0.00156 M, concentration(Isoleucine) 0.025 M, concentration(unknown compound) 0.0004 mg/ml, Vmax 0.867 ± 0.092
Escherichia coli: threonine ammonia-lyase (EC 4.3.1.19), tdcB (P0AGF6). Source: Serine and threonine desaminaes of Escherichia coli; activators for a cell-free enzyme (PMID 15390404).
  L-Threonine => NH3 + 2-Oxobutyrate; activated by Reduced glutathione, AMP; pH 7.8, 37 °C; concentration(Reduced glutathione) 0.013 M, Km(L-Threonine) 0.003 M, concentration(L-Threonine) 0 to 5 mg/ml, concentration(AMP) 0.0007 M
  L-Threonine => 2-Oxobutyrate + NH3; activated by AMP, Reduced glutathione; rate law Activation; pH 7.8, 37 °C; concentration(Reduced glutathione) 0.013 M, concentration(AMP) 0 to 5 mg/ml, Activation constant(AMP) 0.0007 M, concentration(L-Threonine) 1 mg/ml
Homo sapiens: threonine ammonia-lyase (EC 4.3.1.19).
  L-Threonine => NH3 + 2-Oxobutyrate; recombinant; pH 8.3; kcat 71 ± 13 s^-1, concentration(Pyridoxal phosphate) 0.0001 M, concentration(unknown compound) 5e-08 M, concentration(L-Threonine) 0.001 to 0.05 M, Km(L-Threonine) 0.031 ± 0.017 M, kcat/Km(L-Threonine) 2300 M^-1 s^-1
Homo sapiens: threonine ammonia-lyase (EC 4.3.1.19). Source: Enzymatic and biochemical properties of a novel human serine dehydratase isoform (PMID 16580895).
  L-Threonine => NH3 + 2-Oxobutyrate; tissue lung cancer cell; recombinant; pH 8.3; Vmax/Km(L-Threonine) 0.003333 katal M^-1 g^-1, Vmax 4.5e-05 katal g^-1, Km(L-Threonine) 0.0132 M
Homo sapiens: threonine ammonia-lyase (EC 4.3.1.19), SDS (P20132). Source: Enzymatic and biochemical properties of a novel human serine dehydratase isoform (PMID 16580895).
  L-Threonine => 2-Oxobutyrate + NH3; tissue lung cancer cell
  L-Threonine => 2-Oxobutyrate + NH3; tissue lung cancer cell; recombinant; pH 8.3; Vmax/Km(L-Threonine) 0.01967 katal M^-1 g^-1, Vmax 0.001177 katal g^-1, Km(L-Threonine) 0.0595 M
Homo sapiens: threonine ammonia-lyase (EC 4.3.1.19), SDS (P20132). Source: A catalytic mechanism that explains a low catalytic activity of serine dehydratase like-1 from human cancer cells: crystal structure and site-directed mutagenesis studies (PMID 18342636).
  L-Threonine => 2-Oxobutyrate + NH3; tissue liver; cofactor Pyridoxal phosphate
  L-Threonine => NH3 + 2-Oxobutyrate; tissue liver; cofactor Pyridoxal phosphate
  values for wildtype hSDH, pH 8.3: Km(L-Threonine) 0.031 M, kcat(L-Threonine) 71 s^-1, kcat/Km(L-Threonine) 2300 M^-1 s^-1
  values for wildtype cSDH, pH 8.3: Km(L-Threonine) 0.007 M, kcat(L-Threonine) 1.3 s^-1, kcat/Km(L-Threonine) 170 M^-1 s^-1
  values for mutant hSDH A65G, pH 8.3: Km(L-Threonine) 0.043 M, kcat(L-Threonine) 4 s^-1, kcat/Km(L-Threonine) 87 M^-1 s^-1
  values for mutant cSDH G72A, pH 8.3: Km(L-Threonine) 0.004 M, kcat(L-Threonine) 15 s^-1, kcat/Km(L-Threonine) 3500 M^-1 s^-1
  values for mutant hSDH S166A, pH 8.3: Km(L-Threonine) 0.05 M, kcat(L-Threonine) 82 s^-1, kcat/Km(L-Threonine) 1600 M^-1 s^-1
  values for mutant cSDH A172S, pH 8.3: Km(L-Threonine) 0.008 M, kcat(L-Threonine) 1.3 s^-1, kcat/Km(L-Threonine) 150 M^-1 s^-1
  values for mutant hSDH A222S, pH 8.3: Km(L-Threonine) 0.023 M, kcat(L-Threonine) 61 s^-1, kcat/Km(L-Threonine) 2600 M^-1 s^-1
  values for mutant cSDH S228A, pH 8.3: Km(L-Threonine) 0.019 M, kcat(L-Threonine) 0.3 s^-1, kcat/Km(L-Threonine) 15 M^-1 s^-1
  values for mutant hSDH A65G,A222S, pH 8.3: Km(L-Threonine) 0.022 M, kcat(L-Threonine) 10 s^-1, kcat/Km(L-Threonine) 410 M^-1 s^-1
  values for mutant cSDH G72A,S228A, pH 8.3: Km(L-Threonine) 0.009 M, kcat(L-Threonine) 12 s^-1, kcat/Km(L-Threonine) 1400 M^-1 s^-1
  values for mutant hSDH C303A, pH 8.3: Km(L-Threonine) 0.108 M, kcat(L-Threonine) 1.7 s^-1, kcat/Km(L-Threonine) 16 M^-1 s^-1
  values for mutant cSDH C309A, pH 8.3: Km(L-Threonine) 0.125 M, kcat(L-Threonine) 0.1 s^-1, kcat/Km(L-Threonine) 0.7 M^-1 s^-1
Homo sapiens: threonine ammonia-lyase (EC 4.3.1.19), SDSL (Q96GA7). Source: Enzymatic and biochemical properties of a novel human serine dehydratase isoform (PMID 16580895).
  L-Threonine => 2-Oxobutyrate + NH3; tissue lung cancer cell
  L-Threonine => NH3 + 2-Oxobutyrate; tissue lung cancer cell; recombinant; pH 8.3; Vmax/Km(L-Threonine) 0.009667 katal M^-1 g^-1, Vmax 3e-05 katal g^-1, Km(L-Threonine) 0.0031 M
Homo sapiens: threonine ammonia-lyase (EC 4.3.1.19), SDSL (Q96GA7). Source: A catalytic mechanism that explains a low catalytic activity of serine dehydratase like-1 from human cancer cells: crystal structure and site-directed mutagenesis studies (PMID 18342636).
  L-Threonine => NH3 + 2-Oxobutyrate; tissue lung cancer cell; cofactor Pyridoxal phosphate; recombinant; pH 8.3; concentration(Pyridoxal phosphate) 0.0001 M, concentration(unknown compound) 5e-08 M, concentration(L-Threonine) 0.001 to 0.05 M, kcat/Km(L-Threonine) 170 M^-1 s^-1, Km(L-Threonine) 0.007 ± 0.001 M, kcat 1.3 ± 0.7 s^-1
  L-Threonine => NH3 + 2-Oxobutyrate; tissue lung cancer cell; cofactor Pyridoxal phosphate
  L-Threonine => 2-Oxobutyrate + NH3; tissue lung cancer cell; cofactor Pyridoxal phosphate
Rattus norvegicus: L-serine ammonia-lyase (EC 4.3.1.17), Sds (P09367). Source: Regulation of the synthesis of serine dehydratase isozymes (PMID 4320029).
  L-Threonine => 2-Oxobutyrate + NH3; tissue liver; rate law Michaelis-Menten; pH 8.6; Vmax 5.833e-07 to 8.667e-07 katal g^-1, Km(L-Threonine) 0.11 M
  L-Threonine => 2-Oxobutyrate + NH3; tissue liver; rate law Michaelis-Menten; pH 8.6; Km(L-Threonine) 0.13 M, Vmax 1.3e-07 to 1.917e-07 katal g^-1
Salmonella typhimurium: threonine ammonia-lyase (EC 4.3.1.19), tdcB (P11954). Source: Crystal structures of Salmonella typhimurium biodegradative threonine deaminase and its complex with CMP provide structural insights into ligand-induced oligomerization and enzyme activation (PMID 17046821).
  L-Threonine => NH3 + 2-Oxobutyrate; cofactor Pyridoxal phosphate; rate law Michaelis-Menten; recombinant; pH 8, 25 °C; Km(L-Threonine) 0.123 ± 0.007 M
  L-Threonine => 2-Oxobutyrate + NH3; activated by AMP; cofactor Pyridoxal phosphate; rate law Michaelis-Menten; recombinant; pH 8, 25 °C; Km(L-Threonine) 0.016 ± 0.002 M, concentration(AMP) 0.005 M
  L-Threonine => 2-Oxobutyrate + NH3; activated by CMP; cofactor Pyridoxal phosphate; rate law Michaelis-Menten; recombinant; pH 8, 25 °C; concentration(CMP) 0.005 M, Km(L-Threonine) 0.032 ± 0.005 M